UBL7/TRIM21-mediated ubiquitination of MAVS leading to type I interferon production (Human)
GO-CAM causal activity model. Organism: Homo sapiens.
Gene products: MAVS, OTUD4, TBK1, TRIM21, UBL7

Steps, upstream to downstream:
1. cysteine-type deubiquitinase activity, enabled by OTUD4 [direct assay: PMID 23827681]
   input: UBL7 [PMID 36943869]
   occurs in: cytoplasm [PMID 36943869]
   part of: protein K11-linked deubiquitination (part of antiviral innate immune response) [PMID 36943869]
   directly positively regulates (+) step 2 (UBL7 protein-macromolecule adaptor activity) [direct assay: PMID 23827681]

2. protein-macromolecule adaptor activity, enabled by UBL7 [direct assay: PMID 36943869]
   input: MAVS [PMID 36943869]; TRIM21 [PMID 36943869]
   occurs in: cytoplasm [PMID 36943869]
   part of: antiviral innate immune response [PMID 36943869]
   provides input for step 3 (TRIM21 ubiquitin protein ligase activity) [direct assay: PMID 36943869]

3. ubiquitin protein ligase activity, enabled by TRIM21 [direct assay: PMID 36943869]
   input: MAVS [PMID 36943869]
   occurs in: cytoplasm [PMID 16316627]
   part of: protein K27-linked ubiquitination (part of antiviral innate immune response) [PMID 26342464]
   directly positively regulates (+) step 4 (MAVS protein-macromolecule adaptor activity) [direct assay: PMID 36943869]

4. protein-macromolecule adaptor activity, enabled by MAVS [direct assay: PMID 16858409]
   input: TBK1 [PMID 36943869]
   occurs in: mitochondrial outer membrane [PMID 16127453]
   part of: antiviral innate immune response [PMID 27992402]